AMP biosynthesis via salvage pathway in Neisseria mucosa

Class: Purine metabolism

Sub-pathway: AMP from ADP
Step 1 of 1: Adenylate kinase, gene adk, UniProt P49981, EC 2.7.4.3
  AMP + ATP = 2 ADP [RHEA:12973]
  Location: Cytoplasm
  Function: Catalyzes the reversible transfer of the terminal phosphate group between ATP and AMP. Plays an important role in cellular energy homeostasis and in adenine nucleotide metabolism.
  Evidence for the pathway: by sequence model
